N-octadecanoyl-1,2-di-(9Z-octadecenoyl)-sn-glycero-3-phosphoethanolamine (cpd41396) in ModelSEED biochemistry

formula C59H111NO9P, charge -1; SMILES CCCCCCCC/C=C\CCCCCCCC(=O)OC[C@H](COP(=O)([O-])OCCNC(=O)CCCCCCCCCCCCCCCCC)OC(=O)CCCCCCC/C=C\CCCCCCCC; InChIKey GNAPJEPSPJZGSJ-WJOAKYJCSA-M

Synonyms: (2R)-2,3-bis{[(9Z)-octadec-9-enoyl]oxy}propyl 2-(octadecanoylamino)ethyl phosphate; N-octadecanoyl-1,2-di-(9Z-octadecenoyl)-sn-glycero-3-phosphoethanolamine(1-)

ChEBI 85292

Formed in:
- 1,2-(9Z-octadecenoyl)-sn-glycero-3-phosphoethanolamine + 1-octadecanoyl-2-hexadecanoyl-sn-glycero-3-phosphocholine <=> H+ + 2-hexadecanoyl-sn-glycero-3-phosphocholine + N-octadecanoyl-1,2-di-(9Z-octadecenoyl)-sn-glycero-3-phosphoethanolamine (rxn53854)
Consumed in:
- H2O + N-octadecanoyl-1,2-di-(9Z-octadecenoyl)-sn-glycero-3-phosphoethanolamine <=> H+ + 1,2-(9Z-octadecenoyl)-sn-glycero-3-phosphate + N-(2-hydroxyethyl)octadecanamide (rxn52106)